tRNA charging (MetaCyc pathway; reactions matched in BKMS-react)

1. ATP + L-methionine + tRNAMet = AMP + diphosphate + L-methionyl-tRNAMet
   enzyme: methionine-tRNA ligase (EC 6.1.1.10) [Homo sapiens MARS1, MARS2; Mus musculus Mars1, Mars2; Saccharomyces cerevisiae S288C MES1, MSM1; Escherichia coli K-12 metG; Arabidopsis thaliana At4g13780, OVA1; Bacillus subtilis subsp. subtilis str. 168 metG]
   note: natural substrates
   ids: KEGG R03659; MetaCyc METHIONINE--TRNA-LIGASE-RXN; SABIO-RK 355; BRENDA BR40
2. initiator tRNAMet + L-methionine + ATP = L-methionyl-[initiator tRNAMet] + diphosphate + AMP
   enzyme: methionine-tRNA ligase (EC 6.1.1.10) [Homo sapiens MARS1, MARS2; Mus musculus Mars1, Mars2; Saccharomyces cerevisiae S288C MES1, MSM1; Escherichia coli K-12 metG; Arabidopsis thaliana At4g13780, OVA1; Bacillus subtilis subsp. subtilis str. 168 metG]
   note: natural substrates, nucleotide
   ids: MetaCyc RXN-16165
3. ATP + L-serine + tRNASer = AMP + diphosphate + L-seryl-tRNASer
   enzyme: serine-tRNA ligase (EC 6.1.1.11) [Homo sapiens SARS1, SARS2; Mus musculus Sars1, Sars2; Saccharomyces cerevisiae S288C SES1, DIA4; Escherichia coli K-12 serS; Arabidopsis thaliana At5g27470, OVA7; Bacillus subtilis subsp. subtilis str. 168 serS]
   note: natural substrates, nucleotide
   ids: KEGG R03662; MetaCyc SERINE--TRNA-LIGASE-RXN; BRENDA BR41
4. ATP + L-cysteine + tRNACys = AMP + diphosphate + L-cysteinyl-tRNACys
   enzyme: proline-tRNA ligase (EC 6.1.1.15) [Homo sapiens EPRS1, PARS2; Mus musculus Eprs1, Pars2; Saccharomyces cerevisiae S288C AIM10, YHR020W; Escherichia coli K-12 proS; Arabidopsis thaliana At3g62120, OVA6; Bacillus subtilis subsp. subtilis str. 168 proS]; cysteine-tRNA ligase (EC 6.1.1.16) [Homo sapiens CARS1, CARS2; Mus musculus Cars1, Cars2; Saccharomyces cerevisiae S288C YNL247W; Escherichia coli K-12 cysS; Arabidopsis thaliana At3g56300, At5g38830, SYCO; Bacillus subtilis subsp. subtilis str. 168 cysS]
   note: natural substrates
   ids: KEGG R03650; MetaCyc CYSTEINE--TRNA-LIGASE-RXN; SABIO-RK 405; BRENDA BR46
5. ATP + L-glutamine + tRNAGln = AMP + diphosphate + L-glutaminyl-tRNAGln
   enzyme: glutamine-tRNA ligase (EC 6.1.1.18) [Homo sapiens QARS1; Mus musculus Qars1; Saccharomyces cerevisiae S288C GLN4; Escherichia coli K-12 glnS; Arabidopsis thaliana OVA9]; glutamate-tRNAGln ligase (EC 6.1.1.24) [Homo sapiens EARS2; Mus musculus Ears2]
   note: natural substrates
   ids: KEGG R03652; MetaCyc GLUTAMINE--TRNA-LIGASE-RXN; SABIO-RK 3430; BRENDA BR48,BS453688
6. tRNA(Asp) + L-Aspartate + ATP <=> L-Aspartyl-tRNA(Asp) + Diphosphate + AMP
   enzyme: aspartate-tRNA ligase (EC 6.1.1.12) [Homo sapiens DARS1, DARS2; Mus musculus Dars1, Dars2; Saccharomyces cerevisiae S288C DPS1, MSD1; Escherichia coli K-12 aspS; Arabidopsis thaliana At4g26870, IBI1, At4g33760]; aspartate-tRNAAsn ligase (EC 6.1.1.23) [Bacillus subtilis subsp. subtilis str. 168 aspS]
   note: natural substrates, nucleotide
   ids: KEGG R05577; MetaCyc ASPARTATE--TRNA-LIGASE-RXN
7. tRNAAla + L-alanine + ATP = L-alanyl-[tRNAAla] + diphosphate + AMP
   enzyme: alanine-tRNA ligase (EC 6.1.1.7) [Homo sapiens AARS1, AARS2; Mus musculus Aars1, Aars2; Saccharomyces cerevisiae S288C ALA1; Escherichia coli K-12 alaS; Arabidopsis thaliana EMB86, ALATS; Bacillus subtilis subsp. subtilis str. 168 alaS]
   note: natural substrates, nucleotide
   ids: MetaCyc ALANINE--TRNA-LIGASE-RXN
8. tRNAArg + L-arginine + ATP = L-arginyl-[tRNAArg] + diphosphate + AMP
   enzyme: arginine-tRNA ligase (EC 6.1.1.19) [Homo sapiens RARS1, RARS2; Mus musculus Rars1, Rars2; Saccharomyces cerevisiae S288C YDR341C, MSR1; Escherichia coli K-12 argS; Arabidopsis thaliana At1g66530, EMB1027; Bacillus subtilis subsp. subtilis str. 168 argS]
   note: natural substrates, nucleotide
   ids: MetaCyc ARGININE--TRNA-LIGASE-RXN
9. tRNAAsn + L-asparagine + ATP = L-asparaginyl-[tRNAAsn] + diphosphate + AMP
   enzyme: asparagine-tRNA ligase (EC 6.1.1.22) [Homo sapiens NARS1, NARS2; Mus musculus Nars1, Nars2; Saccharomyces cerevisiae S288C DED81, SLM5; Escherichia coli K-12 asnS; Arabidopsis thaliana SYNC1, SYNC2, SYNC3, SYNO; Bacillus subtilis subsp. subtilis str. 168 asnS]
   note: natural substrates, nucleotide
   ids: MetaCyc ASPARAGINE--TRNA-LIGASE-RXN
10. tRNAglu + L-glutamate + ATP = L-glutamyl-[tRNAGlu] + diphosphate + AMP
   enzyme: glutamate-tRNA ligase (EC 6.1.1.17) [Homo sapiens EARS2, EPRS1; Mus musculus Ears2, Eprs1; Saccharomyces cerevisiae S288C GUS1, MSE1; Escherichia coli K-12 gltX; Arabidopsis thaliana At5g26710, OVA3; Bacillus subtilis subsp. subtilis str. 168 gltX]
   note: natural substrates, nucleotide
   ids: MetaCyc GLURS-RXN
11. tRNAGly + glycine + ATP = glycyl-[tRNAGly] + diphosphate + AMP
   enzyme: glycine-tRNA ligase (EC 6.1.1.14) [Homo sapiens GARS1; Mus musculus Gars1; Saccharomyces cerevisiae S288C GRS2, GRS1; Escherichia coli K-12 glyQ, glyS; Arabidopsis thaliana At1g29870, At1g29880, EDD1; Bacillus subtilis subsp. subtilis str. 168 glyQ, glyS]
   note: natural substrates, nucleotide
   ids: MetaCyc GLYCINE--TRNA-LIGASE-RXN
12. tRNAHis + L-histidine + ATP = L-histidyl-[tRNAHis] + diphosphate + AMP
   enzyme: histidine-tRNA ligase (EC 6.1.1.21) [Homo sapiens HARS1, HARS2; Mus musculus Hars1, Hars2; Saccharomyces cerevisiae S288C HTS1; Escherichia coli K-12 hisS; Arabidopsis thaliana At3g02760, At3g46100; Bacillus subtilis subsp. subtilis str. 168 hisS]
   note: natural substrates, nucleotide
   ids: MetaCyc HISTIDINE--TRNA-LIGASE-RXN
13. tRNAIle + L-isoleucine + ATP = L-isoleucyl-[tRNAIle] + diphosphate + AMP
   enzyme: isoleucine-tRNA ligase (EC 6.1.1.5) [Homo sapiens IARS1, IARS2; Mus musculus Iars1, Iars2; Saccharomyces cerevisiae S288C ILS1, ISM1; Escherichia coli K-12 ileS; Arabidopsis thaliana At4g10320, OVA2; Bacillus subtilis subsp. subtilis str. 168 ileS]
   note: natural substrates, nucleotide
   ids: MetaCyc ISOLEUCINE--TRNA-LIGASE-RXN
14. tRNALeu + L-leucine + ATP = L-leucyl-[tRNALeu] + diphosphate + AMP
   enzyme: leucine-tRNA ligase (EC 6.1.1.4) [Homo sapiens LARS1, LARS2; Mus musculus Lars1, Lars2; Saccharomyces cerevisiae S288C CDC60, NAM2; Escherichia coli K-12 leuS; Arabidopsis thaliana At1g09620, EMB2369; Bacillus subtilis subsp. subtilis str. 168 leuS]
   note: natural substrates, nucleotide
   ids: MetaCyc LEUCINE--TRNA-LIGASE-RXN
15. L-lysine + tRNALys + ATP = L-lysyl-[tRNALys] + diphosphate + AMP
   enzyme: lysine-tRNA ligase (EC 6.1.1.6) [Homo sapiens KARS1; Mus musculus Kars1; Saccharomyces cerevisiae S288C KRS1, MSK1; Escherichia coli K-12 lysS, lysU; Arabidopsis thaliana At3g11710, OVA5; Bacillus subtilis subsp. subtilis str. 168 lysS]
   note: natural substrates, nucleotide
   ids: MetaCyc LYSINE--TRNA-LIGASE-RXN
16. tRNAPhe + L-phenylalanine + ATP = L-phenylalanyl-[tRNAPhe] + diphosphate + AMP
   enzyme: phenylalanine-tRNA ligase (EC 6.1.1.20) [Homo sapiens FARSA, FARSB, FARS2; Mus musculus Farsa, Farsb, Fars2; Saccharomyces cerevisiae S288C FRS2, FRS1, MSF1; Escherichia coli K-12 pheS, pheT; Arabidopsis thaliana At4g39280, At1g72550, At3g58140; Bacillus subtilis subsp. subtilis str. 168 pheS, pheT]
   note: natural substrates, nucleotide
   ids: MetaCyc PHENYLALANINE--TRNA-LIGASE-RXN
17. tRNAPro + L-proline + ATP = L-prolyl-[tRNAPro] + diphosphate + AMP
   enzyme: proline-tRNA ligase (EC 6.1.1.15) [Homo sapiens EPRS1, PARS2; Mus musculus Eprs1, Pars2; Saccharomyces cerevisiae S288C AIM10, YHR020W; Escherichia coli K-12 proS; Arabidopsis thaliana At3g62120, OVA6; Bacillus subtilis subsp. subtilis str. 168 proS]
   note: natural substrates, nucleotide
   ids: MetaCyc PROLINE--TRNA-LIGASE-RXN
18. tRNAThr + L-threonine + ATP = L-threonyl-[tRNAThr] + diphosphate + AMP
   enzyme: threonine-tRNA ligase (EC 6.1.1.3) [Homo sapiens TARS3, TARS1, TARS2; Mus musculus Tars3, Tars1, Tars2; Saccharomyces cerevisiae S288C THS1, MST1; Escherichia coli K-12 thrS; Arabidopsis thaliana At1g17960, THRRS, EMB2761; Bacillus subtilis subsp. subtilis str. 168 thrS, thrZ]
   note: natural substrates, nucleotide
   ids: MetaCyc THREONINE--TRNA-LIGASE-RXN
19. L-tryptophan + tRNATrp + ATP = AMP + diphosphate + L-tryptophanyl-[tRNATrp]
   enzyme: tryptophan-tRNA ligase (EC 6.1.1.2) [Homo sapiens WARS1, WARS2; Mus musculus Wars1, Wars2; Saccharomyces cerevisiae S288C WRS1, MSW1; Escherichia coli K-12 trpS; Arabidopsis thaliana At3g04600, OVA4; Bacillus subtilis subsp. subtilis str. 168 trpS]
   note: natural substrates, nucleotide
   ids: MetaCyc TRYPTOPHAN--TRNA-LIGASE-RXN
20. tRNATyr + L-tyrosine + ATP = L-tyrosyl-[tRNATyr] + diphosphate + AMP
   enzyme: tyrosine-tRNA ligase (EC 6.1.1.1) [Homo sapiens YARS1, YARS2; Mus musculus Yars1, Yars2; Saccharomyces cerevisiae S288C TYS1, MSY1; Escherichia coli K-12 tyrS; Arabidopsis thaliana At2g33840, At1g28350, EMB2768; Bacillus subtilis subsp. subtilis str. 168 tyrS1, tyrS2]
   note: natural substrates, nucleotide
   ids: MetaCyc TYROSINE--TRNA-LIGASE-RXN
21. tRNAVal + L-valine + ATP = L-valyl-[tRNAVal] + diphosphate + AMP
   enzyme: valine-tRNA ligase (EC 6.1.1.9) [Homo sapiens VARS1, VARS2; Mus musculus Vars1, Vars2; Saccharomyces cerevisiae S288C VAS1; Escherichia coli K-12 valS; Arabidopsis thaliana TWN2, EMB2247; Bacillus subtilis subsp. subtilis str. 168 valS]
   note: natural substrates, nucleotide
   ids: MetaCyc VALINE--TRNA-LIGASE-RXN
Gene names in square brackets are Swiss-Prot proteins with that EC number.